MNXR116316: RXN-10093.c

Reaction: NADH (MNXM10) + H(+) (MNXM1) + 4,6-Dichloro-3-methylcatechol (MNXM6864) = (1R,2S)-4,6-dichloro-3-methylcyclohexa-3,5-diene-1,2-diol (MNXM6680) + NAD(+) (MNXM8)
Mass and charge balanced.
Compounds:
- NADH (MNXM10; chebi:57945), C21H27N7O14P2, charge -2, SMILES NC(=O)C1=CN([C@@H]2O[C@H](COP(=O)([O-])OP(=O)([O-])OC[C@H]3O[C@@H](N4C=NC5=C4N=CN=C5N)[C@H](O)[C@@H]3O)[C@@H](O)[C@H]2O)C=CC1
- H(+) (MNXM1; mnx:PROTON), H, charge 1, SMILES [H+]
- 4,6-Dichloro-3-methylcatechol (MNXM6864; chebi:81653), C7H6Cl2O2, charge 0, SMILES CC1=C(O)C(O)=C(Cl)C=C1Cl
- (1R,2S)-4,6-dichloro-3-methylcyclohexa-3,5-diene-1,2-diol (MNXM6680; metacycM:CPD-10856), C7H8Cl2O2, charge 0, SMILES CC1=C(Cl)C=C(Cl)[C@@H](O)[C@H]1O
- NAD(+) (MNXM8; chebi:57540), C21H26N7O14P2, charge -1, SMILES NC(=O)C1=CC=C[N+]([C@@H]2O[C@H](COP(=O)([O-])OP(=O)([O-])OC[C@H]3O[C@@H](N4C=NC5=C4N=CN=C5N)[C@H](O)[C@@H]3O)[C@@H](O)[C@H]2O)=C1
EC numbers: 1.3.1.119 (chlorobenzene dihydrodiol dehydrogenase)

The same reaction in each source database:
- MetaCyc RXN-10093: (1R,2S)-4,6-dichloro-3-methylcyclohexa-3,5-diene-1,2-diol + NAD+ => 4,6-dichloro-3-methylcatechol + NADH + H+
- ModelSEED rxn20851 (RXN-10093.c): NAD + 2,4-dichlorotoluene dihydrodiol = NADH + H+ + 4,6-Dichloro-3-methylcatechol
